Organism: Homo sapiens
Source: iPTMnet

Substrates (phosphorylation sites) (46):
- APLP2 (amyloid beta precursor like protein 2): T736 (neXtProt); PMID 14970211
- APP (amyloid beta precursor protein): T743 (neXtProt); PMID 14970211
- ATF2 (activating transcription factor 2): T69 (HPRD); T71 (HPRD); T69 (SIGNOR); T71 (SIGNOR); PMID 12110590, 18669648, 18767875, 19413330, 19651622, 20068231, 7535770, 7737130
- ATN1 (atrophin 1): S739 (SIGNOR); PMID 12812981
- BAZ1B (bromodomain adjacent to zinc finger domain 1B): S158 (SIGNOR); PMID 19776015
- BCL2L1 (BCL2 like 1): T115 (neXtProt); T47 (neXtProt); PMID 10617621
- BCL2L11 (BCL2 like 11): S59 (HPRD); S69 (HPRD); S77 (HPRD); S69 (neXtProt); PMID 12818176, 18691976
- BID (BH3 interacting domain death agonist): T59 (neXtProt); PMID 25077544
- CDC25C (cell division cycle 25C): S168 (neXtProt); S168 (SIGNOR); PMID 20220133
- CTNNB1 (catenin beta 1): S191 (neXtProt); S605 (neXtProt); S191 (SIGNOR); S605 (SIGNOR); PMID 18423204
- DCX (doublecortin): S334 (neXtProt); T321 (neXtProt); T331 (neXtProt); PMID 14765123
- EEF2K (eukaryotic elongation factor 2 kinase): S396 (HPRD); PMID 12171600
- ELK1 (ETS transcription factor ELK1): S383 (HPRD); S389 (HPRD); S389 (SIGNOR); PMID 8548291, 9130707, 8846788
- ELK3 (ETS transcription factor ELK3): S357 (HPRD); S357 (neXtProt); S363 (neXtProt); S396 (neXtProt); S401 (neXtProt); PMID 11042694
- ETS2 (ETS proto-oncogene 2, transcription factor): T72 (neXtProt); PMID 11027273
- FOXO4 (forkhead box O4): T451 (neXtProt); T455 (neXtProt); PMID 15538382
- H2AX (H2A.X variant histone): S140 (neXtProt); S140 (SIGNOR); PMID 16818236, 18158901
- H3-3A (H3.3 histone A): S29 (HPRD); PMID 11278789, 20068231
- H3C1 (H3 clustered histone 1): S29 (neXtProt); PMID 11278789
- IRF3 (interferon regulatory factor 3): S173 (neXtProt); PMID 19153595
- IRS1 (insulin receptor substrate 1): S307 (SIGNOR); S315 (SIGNOR); Y612 (SIGNOR); Y632 (SIGNOR); PMID 14579029, 9335553
- JDP2 (Jun dimerization protein 2): T148 (HPRD); T148 (neXtProt); PMID 11602244, 12225289
- JUN (Jun proto-oncogene, AP-1 transcription factor subunit): S63 (neXtProt); S73 (neXtProt); S63 (SIGNOR); S73 (SIGNOR); PMID 7737130, 9687508, 12040039, 19118012
- MAPK8IP1 (mitogen-activated protein kinase 8 interacting protein 1): T103 (SIGNOR); T103 (UniProt); T205 (UniProt); PMID 12756254
- MAPK8IP3 (mitogen-activated protein kinase 8 interacting protein 3): T265 (neXtProt); T275 (neXtProt); T286 (neXtProt); T265 (SIGNOR); T275 (SIGNOR); T286 (SIGNOR); PMID 10523642, 15767678
- MAPT (microtubule associated protein tau): S516 (neXtProt); S519 (neXtProt); S713 (neXtProt); S721 (neXtProt); S739 (neXtProt); T498 (neXtProt); T529 (neXtProt); T548 (neXtProt); PMID 15228592
- MFN2 (mitofusin 2): S27 (SIGNOR); PMID 22748923
- NFATC3 (nuclear factor of activated T cells 3): S163 (HPRD); S165 (HPRD); S163 (neXtProt); S165 (neXtProt); S163 (SIGNOR); S165 (SIGNOR); PMID 9374467
- NFATC4 (nuclear factor of activated T cells 4): S213 (neXtProt); S217 (neXtProt); S213 (UniProt); S217 (UniProt); PMID 17875713
- NR3C1 (nuclear receptor subfamily 3 group C member 1): S226 (neXtProt); PMID 18337589
- PDX1 (pancreatic and duodenal homeobox 1): S61 (neXtProt); S66 (neXtProt); PMID 12810726
- PPM1J (protein phosphatase, Mg2+/Mn2+ dependent 1J): S93 (SIGNOR); PMID 18553930
- PSEN1 (presenilin 1): S319 (neXtProt); T320 (neXtProt); S319 (SIGNOR); T320 (SIGNOR); PMID 18667537
- RPS6KB1 (ribosomal protein S6 kinase B1): S434 (neXtProt); PMID 11279232
- RRN3 (RNA polymerase I transcription factor RRN3): T200 (neXtProt); T200 (SIGNOR); T200 (UniProt); PMID 15805466
- RXRA (retinoid X receptor alpha): S260 (neXtProt); S56 (neXtProt); S70 (neXtProt); T82 (neXtProt); S260 (SIGNOR); PMID 10383391, 16551633
- SFN (stratifin): S186 (SIGNOR); PMID 15071501
- SH3BP5 (SH3 domain binding protein 5): S351 (HPRD); S421 (HPRD); S194 (HPRD); S264 (HPRD); S351 (neXtProt); PMID 15158451, 16964243, 18669648, 19413330, 20068231
- SHC1 (SHC adaptor protein 1): S36 (neXtProt); PMID 11602589
- STAT1 (signal transducer and activator of transcription 1): S727 (neXtProt); PMID 14963018
- STAT3 (signal transducer and activator of transcription 3): S727 (neXtProt); S727 (SIGNOR); PMID 20871632, 18691976
- STMN1 (stathmin 1): S25 (neXtProt); S38 (neXtProt); S38 (SIGNOR); PMID 20630875
- TOB1 (transducer of ERBB2, 1): S152 (neXtProt); S154 (neXtProt); S164 (neXtProt); S152 (SIGNOR); S154 (SIGNOR); S164 (SIGNOR); PMID 12151396, 12050114
- TP53 (tumor protein p53): S37 (neXtProt); T81 (RLIMS-P); S20 (SIGNOR); S6 (SIGNOR); PMID 9393873, 27147566, 11896587, 17525747
- YAP1 (Yes1 associated transcriptional regulator): S138 (neXtProt); S367 (neXtProt); T119 (neXtProt); T154 (neXtProt); S138 (UniProt); S367 (UniProt); T119 (UniProt); T154 (UniProt); T412 (UniProt); PMID 21364637, 18669648, 20068231
- YWHAZ (tyrosine 3-monooxygenase/tryptophan 5-monooxygenase activation protein zeta): S184 (SIGNOR); PMID 15071501

Enzyme: MAPK9 (mitogen-activated protein kinase 9)
